EC 5.1.3.42: D-glucosamine-6-phosphate 4-epimerase

Reaction catalysed:
- D-glucosamine 6-phosphate = D-galactosamine 6-phosphate
Comments:
- The enzyme, characterized from the archaeon Sulfolobus tokodaii, participates in a pathway for the biosynthesis of UDP-N-acetyl-alpha-D-galactosamine.
Class: Isomerases (EC 5.-.-.-) > Racemases and epimerases (EC 5.1.-.-) > Acting on carbohydrates and derivatives (EC 5.1.3.-)
Rhea reactions: D-glucosamine 6-phosphate = D-galactosamine 6-phosphate (RHEA:18789)

Swiss-Prot proteins (3 in 3 organisms):
- Saccharolobus solfataricus (strain ATCC 35092 / DSM 1617 / JCM 11322 / P2) (Sulfolobus solfataricus): SSO2281 (Q97WE5)
- Sulfolobus acidocaldarius (strain ATCC 33909 / DSM 639 / JCM 8929 / NBRC 15157 / NCIMB 11770): Saci_0151 (Q4JCA7)
- Sulfurisphaera tokodaii (strain DSM 16993 / JCM 10545 / NBRC 100140 / 7) (Sulfolobus tokodaii): STK_22450 (Q96YC2)
